Ribosome recycling and mRNA surveillance

Organism: Plasmodium falciparum 3D7
Source: Malaria Parasite Metabolic Pathways (MPMP)

Proteins in the map:
- ABCE1: PF3D7_1368200 (ABC transporter E family member 1, putative)
- DOM34: PF3D7_0722100 (protein pelota homolog, putative)
- eIF: PF3D7_0604500 (translation initiation factor subunit eIF2A, putative); PF3D7_1019000 (eukaryotic translation initiation factor subunit eIF2A, putative); PF3D7_1438000 (eukaryotic translation initiation factor eIF2A, putative)
- eRF1 (EC 3.1.1.29): PF3D7_0212300 (eukaryotic peptide chain release factor subunit 1, putative; ERF1)
- eRF3: PF3D7_1123400 (eukaryotic peptide chain release factor GTP-binding subunit, putative, erf3)
- Hbs1: PF3D7_1357000 (elongation factor 1-alpha)

Category: Genetic Information Processing > Translation
